[1-(5-Fluoropentyl)-1H-indol-3-yl](naphthalen-1-yl)methanone
KEGG compound C22771
Also called: AM2201

## Properties
  Formula: C24H22FNO
  Exact mass: 359.1685
  Mol weight: 359.43

## Classification
  Narcotics and psychotropics in Japan [br08308.html] > Narcotics by Cabinet Order Article 1 (163 substances)

## Cross-references
  CAS: 335161-24-5
  PubChem: 497620126
